Pathway figure: Schematic diagram shows the link between microtubule destabilization induced by EseQ, stress fiber formation, and epithelial barrier dysfunction
Paper: The Edwardsiella T3SS effector EseQ promotes invasion by altering the cell’s cytoskeleton and disrupting the epithelial barrier. Xiu Long Jiang, et al. mSphere. 2025 Dec;10(12). PMC12724140, F6

Caption: The schematic diagram shows the link between microtubule destabilization induced by EseQ, stress fiber formation, and epithelial barrier dysfunction. E. piscicida delivers EseQ from the Edwardsiella-containing vacuole (ECV) into the host cell, where it interacts with GEF-H1 and microtubules. This process destabilizes the microtubule structure and releases GEF-H1. Free GEF-H1 then activates RhoA by converting it from its inactive GDP-bound form to its active GTP-bound form. This activates its downstream effector, ROCK, resulting in the phosphorylation of MLCII and stress fiber formation. This process facilitates the internalization of E. piscicida into host epithelial cells. Meanwhile, EseQ alters the structure of ZO-1-mediated TJs, which disrupt the epithelial barrier and promote invasion. Overall, EseQ destabilizes microtubules, activates the RhoA-ROCK pathway, and exerts a regulatory effect on F-actin. This disrupts the structure of ZO-1-mediated TJs and facilitates invasion
